MNXR200897: reaction in the MetaNetX namespace

Reaction: malonyl-CoA (MNXM1106093) + (2S)-naringenin 7-O-beta-D-glucoside (MNXM1108310) = (2S)-naringenin 7-O-(6-O-malonyl-beta-D-glucoside) (MNXM1129109) + CoA (MNXM727276)
Mass and charge balanced.
Compounds:
- malonyl-CoA (MNXM1106093; chebi:57384), C24H33N7O19P3S, charge -5, SMILES CC(C)(COP(=O)([O-])OP(=O)([O-])OC[C@H]1O[C@@H](N2C=NC3=C2N=CN=C3N)[C@H](O)[C@@H]1OP(=O)([O-])[O-])[C@@H](O)C(=O)NCCC(=O)NCCSC(=O)CC(=O)[O-]
- (2S)-naringenin 7-O-beta-D-glucoside (MNXM1108310; chebi:28327), C21H22O10, charge 0, SMILES O=C1C[C@@H](C2=CC=C(O)C=C2)OC2=C1C(O)=CC(O[C@@H]1O[C@H](CO)[C@@H](O)[C@H](O)[C@H]1O)=C2
- (2S)-naringenin 7-O-(6-O-malonyl-beta-D-glucoside) (MNXM1129109; chebi:169950), C24H23O13, charge -1, SMILES O=C([O-])CC(=O)OC[C@H]1O[C@@H](OC2=CC3=C(C(=O)C[C@@H](C4=CC=C(O)C=C4)O3)C(O)=C2)[C@H](O)[C@@H](O)[C@@H]1O
- CoA (MNXM727276; chebi:57287), C21H32N7O16P3S, charge -4, SMILES CC(C)(COP(=O)([O-])OP(=O)([O-])OC[C@H]1O[C@@H](N2C=NC3=C2N=CN=C3N)[C@H](O)[C@@H]1OP(=O)([O-])[O-])[C@@H](O)C(=O)NCCC(=O)NCCS

The same reaction in each source database:
- Rhea 67356: (2S)-naringenin 7-O-beta-D-glucoside + malonyl-CoA = (2S)-naringenin 7-O-(6-O-malonyl-beta-D-glucoside) + CoA
